Receptor: DLK1
Organism: Homo sapiens
Protein name: Protein delta homolog 1

Ligands in cell-cell communication lists:
ACVR2B (Activin receptor type-2B): listed by Cellinker (via LIANA)
ERBB4 (Receptor tyrosine-protein kinase erbB-4): listed by Cellinker (via LIANA)
IL15 (Interleukin-15): listed by Cellinker (via LIANA)
IL2 (Interleukin-2): listed by Cellinker (via LIANA)
IL4 (Interleukin-4): listed by Cellinker (via LIANA)
IL7 (Interleukin-7): listed by Cellinker (via LIANA)
IL9 (Interleukin-9): listed by Cellinker (via LIANA)
NCOR1 (Nuclear receptor corepressor 1): listed by Cellinker (via LIANA)